Organism: Arabidopsis thaliana
Assembly: Heterotetramer

Components:
1. myo-inositol hexakisphosphate (CHEBI:17401), 1 copy
2. zinc(2+) (CHEBI:29105), 3 copies
3. SKP1A (SKP1-like protein 1A, UniProt Q39255), 1 copy
4. TIR1 (Protein TRANSPORT INHIBITOR RESPONSE 1, UniProt Q570C0), 1 copy
5. RBX1A (RING-box protein 1a, UniProt Q940X7), 1 copy
6. CUL1 (Cullin-1, UniProt Q94AH6), 1 copy

Ligands: indole-3-acetic acid (IAA) (CHEBI:16411)
EC: 2.3.2.27
PDB structures: 2p1m, 2p1p, 3c6n, 3c6o, 3c6p
Evidence: biological system reconstruction evidence based on inference from background scientific knowledge used in manual assertion (ECO:0005547)
References: PMID 17410169, PMID 21554755

Complex: SCF(TIR1) ubiquitin ligase complex, variant CUL1-RBX1A-SKP1A
Complex Portal accession: CPX-1343
Also called: CRL1 complex; Cullin-RING Ligase 1 complex; Cullin-RING ubiquitin Ligase 1 complex; Cullin-Really Interesting New Gene E3 Ligase 1; Cullin-RING E3 ubiquitin ligase 1; SCF-TIR1 ubiquitin-ligase complex

SCF-TIR1 is a member of the SCF (Skp1-Cullin-F-box) E3 ubiquitin ligase family, which catalyse the last step of ubiquitination cascade, promoting transfer of ubiquitin from an E2 enzyme to form a covalent bond with a substrate lysine. It perceives auxin signal and degrades Aux/IAA transcription repressors.

Properties: CUL1 is elongated and functions as a scaffold in the complex. SKP1A binds to the N-terminal region of CUL1 and acts as an adapter recruiting the F-box protein TIR1 which binds to indole-3-acetic acid (IAA) and the substrate, Aux/IAA transcription repressors. RBX1A binds to the C-terminal cullin-homology domain of CUL1 and recruits E2 enzyme. The leucine-rich repeat domain of TIR1 contains an inositol hexakisphosphate co-factor and recognizes auxin and the Aux/IAA polypeptide substrate through a single surface pocket. Anchored to the base of the TIR1 pocket, auxin binds to a partially promiscuous site. Docked on top of auxin, the Aux/IAA substrate peptide occupies the rest of the TIR1 pocket and completely encloses the hormone-binding site. By filling in a hydrophobic cavity at the protein interface, auxin enhances the TIR1-substrate interactions by acting as a molecular glue.

Gene Ontology: response to auxin (GO:0009733); SCF ubiquitin ligase complex (GO:0019005); auxin-activated signaling pathway (GO:0009734)